yqcGF
Bacillus subtilis 168, DBTBS 4.1

Genes
Genes Synonyms Direction Genome position Function COG ID
yqcG
+ 2661102..2662697 COG5444S
yqcF
+ 2662712..2663290

 

Operon evidence: Genome analysis
Reference:

Promoters

Binding factor Regulation Location Absolute position Binding seq.(cis-element) Experimental evidence
Spo0A Positive ND ND ND Molle V, et al. (2003): GS CH

Terminator

Terminator sequence Absolute position Position from stop codon Free energy [kcal/mol] Downstream of
AGTCACTTTATAAGCCCCTCTCAATGAGAAGGGCTTATTTTATTTAATTTGA
          >>>>>>>>>>>>   <<<<<<<<<<<<
2663318..2663344
28..54
-17.8
yqcF
